enviPath rule 4-Hydroxybenzoyl-CoA derivative → Benzoyl-CoA derivativeComments:CoA ligation to the carboxyl group occurs prior to reductive elimination of the ring hydroxyl group but is bypassed in this rule for simplification.: enviPath–The environmental contaminant biotransformation pathway resource. J Wicker, T Lorsbach, M

Gütlein, E Schmid, D Latino, S Kramer, K Fenner. Nucleic Acids Research, gkv1229
After you register, you have more permissions on
this site, e.g., can create your own
packages, submit data for review, and set access
permissions to your data.
The password must contain 8 to 30 characters
The following characters are allowed:
- Upper and lower case characters
- Digits
- Special characters _, -, +